Reactions recorded in ECMDB (Escherichia coli K-12 MG1655)

(R)-Propane-1,2-diol + NAD => D-Lactaldehyde + NADH (PMID 22102590)
(S)-Propane-1,2-diol + NAD => Lactaldehyde + NADH (PMID 22102590)
L-Aspartic acid + Adenosine triphosphate <=> L-Aspartyl-4-phosphate + ADP (R00480; PMID 21988831)
D-Glyceraldehyde 3-phosphate + Inorganic phosphate + NAD => 3-phospho-D-glyceroyl phosphate + NADH (PMID 22102590)
Glucose 6-phosphate + NADP => 6-Phosphonoglucono-D-lactone + NADPH (PMID 22102590)
Succinic acid semialdehyde + NADP + Water => Succinic acid + NADPH (PMID 22102590)
gamma-Aminobutyric acid + Oxoglutaric acid => Succinic acid semialdehyde + L-Glutamate (PMID 22102590)
(S)-b-aminoisobutyric acid + Oxoglutaric acid => 2-Methyl-3-oxopropanoate + L-Glutamate (PMID 22102590)
Adenosine triphosphate + D-Galactose => ADP + Galactose 1-phosphate (PMID 22102590)
UDP-Glucose + Galactose 1-phosphate => Alpha-D-glucose 1-phosphate + Uridine diphosphategalactose (PMID 22102590)
Uridine triphosphate + Alpha-D-glucose 1-phosphate => Pyrophosphate + UDP-Glucose (PMID 22102590)
2-Dehydro-3-deoxy-D-glucarate => Pyruvic acid + Tartronate semialdehyde (PMID 22102590)
Glyceric acid + NAD(P)(+) => Tartronate semialdehyde + NAD(P)H (PMID 22102590)
Glyoxylic acid + Hydrogen ion + NADH => Glycolic acid + NAD (PMID 21988831)
Galactitol 1-phosphate + NAD => L-Tagatose-6-phosphate + NADH (PMID 22102590)
D-Tagatose 1,6-bisphosphate => Dihydroxyacetone phosphate + D-Glyceraldehyde 3-phosphate (PMID 22102590)
Guanosine triphosphate + Water => Formic acid + 2-amino-4-hydroxy-6-(erythro-1,2,3-trihydroxypropyl)-dihydropteridine triphosphate (PMID 22102590)
2 Glyoxylic acid => Tartronate semialdehyde + Carbon dioxide (PMID 22102590)
Glycine + H-protein-lipoyllysine => H-protein-S-aminomethyldihydrolipoyllysine + Carbon dioxide (PMID 22102590)
[Protein]-S(8)-aminomethyldihydrolipoyllysine + Tetrahydrofolic acid => [protein]-dihydrolipoyllysine + 5,10-Methylene-THF + Ammonia (PMID 22102590)
Glycolic acid + NADP => Glyoxylic acid + NADPH (PMID 22102590)
Glyceric acid + NAD(P)(+) => Hydroxypyruvic acid + NAD(P)H (PMID 22102590)
Adenosine triphosphate + Glycine + tRNA(Gly) <=> Adenosine monophosphate + Glycyl-tRNA(Gly) + Pyrophosphate (R03654; PMID 21988831)
Gluconic acid + NADP => 2-Dehydro-D-gluconate + NADPH (PMID 22102590)
ADP-Glucose + (1,4-alpha-D-glucosyl)(n) => ADP + (1,4-alpha-D-glucosyl)(n+1) (PMID 22102590)
Adenosine triphosphate + Alpha-D-glucose 1-phosphate => Pyrophosphate + ADP-Glucose (PMID 22102590)
Adenosine triphosphate + D-Glucose => ADP + Glucose 6-phosphate (PMID 22102590)
alpha-D-Glucosamine 1-phosphate => D-glucosamine 6-phosphate (PMID 22102590)
L-Glutamine + Fructose 6-phosphate => L-Glutamate + D-glucosamine 6-phosphate (PMID 22102590)
Acetyl-CoA + alpha-D-Glucosamine 1-phosphate => CoA + N-acetyl-alpha-D-glucosamine 1-phosphate (PMID 22102590)
Uridine triphosphate + N-acetyl-alpha-D-glucosamine 1-phosphate => Pyrophosphate + Uridine diphosphate-N-acetylglucosamine (PMID 22102590)
Adenosine triphosphate + L-Glutamate + Ammonia => ADP + Inorganic phosphate + L-Glutamine (PMID 22102590)
Uridine triphosphate + [protein-PII] => Pyrophosphate + uridylyl-[protein-PII] (PMID 22102590)
Adenosine triphosphate + [L-glutamate:ammonia ligase (ADP-forming)] => Pyrophosphate + adenylyl-[L-glutamate:ammonia ligase (ADP-forming)] (PMID 22102590)
S-(2-hydroxyacyl)glutathione + Water => Glutathione + a 2-hydroxy carboxylate (PMID 22102590)
Glycerol 3-phosphate + a quinone => Dihydroxyacetone phosphate + a quinol (PMID 22102590)
Thiosulfate + Hydrogen cyanide => Sulfite + Thiocyanate (PMID 22102590)
Adenosine triphosphate + Glycerol => ADP + Glycerol 3-phosphate (PMID 22102590)
A glycerophosphodiester + Water => an alcohol + Glycerol 3-phosphate (PMID 22102590)
2 L-Glutamate + NADP => L-Glutamine + Oxoglutaric acid + NADPH (PMID 22102590)
Adenosine triphosphate + Glyceric acid => ADP + 2-Phospho-D-glyceric acid (PMID 22102590)
Adenosine triphosphate + Glyceric acid => ADP + 3-Phospho-D-glycerate (R01514; PMID 22102590)
5,10-Methylene-THF + Glycine + Water => Tetrahydrofolic acid + L-Serine (PMID 22102590)
Sedoheptulose 7-phosphate => D-Glycero-D-manno-heptose 7-phosphate (PMID 22102590)
D-Glycero-D-manno-heptose 1,7-bisphosphate + Water => D-glycero-beta-D-manno-heptose 1-phosphate + Inorganic phosphate (PMID 22102590)
Guanosine diphosphate mannose + Water => Guanosine diphosphate + D-Mannose (PMID 22102590)
Adenosine triphosphate + Gluconic acid => ADP + 6-Phosphogluconic acid (PMID 22102590)
Glycerol 3-phosphate + NAD(P)(+) => Dihydroxyacetone phosphate + NAD(P)H (PMID 22102590)
Phosphoglycolic acid + Water => Glycolic acid + Inorganic phosphate (PMID 22102590)
Guanosine 3'-diphosphate 5'-triphosphate + Water => Guanosine 3',5'-bis(diphosphate) + Inorganic phosphate (PMID 22102590)
(S)-4-Amino-5-oxopentanoate => 5-Aminolevulinic acid (PMID 22102590)
Adenosine triphosphate + L-Glutamate + L-Cysteine => ADP + Inorganic phosphate + gamma-Glutamylcysteine (PMID 22102590)
Adenosine triphosphate + gamma-Glutamylcysteine + Glycine => ADP + Inorganic phosphate + Glutathione (PMID 22102590)
2 Glutathione + NADP => Glutathione disulfide + NADPH (PMID 22102590)
Glutathione + Spermidine + Adenosine triphosphate => Glutathionylspermidine + ADP + Inorganic phosphate (PMID 22102590)
Adenosine triphosphate + Xanthylic acid + L-Glutamine + Water => Adenosine monophosphate + Pyrophosphate + Guanosine monophosphate + L-Glutamate (PMID 22102590)
Inosinic acid + Ammonia + NADP => Guanosine monophosphate + NADPH (R01134; PMID 22102590)
D-glucarate => 5-Dehydro-4-deoxy-D-glucarate + Water (PMID 22102590)
cis-3-(Carboxy-ethyl)-3,5-cyclo-hexadiene-1,2-diol + NAD => 3-(2,3-Dihydroxyphenyl)propanoate + NADH (PMID 22102590)
cis-3-(3-Carboxyethenyl)-3,5-cyclohexadiene-1,2-diol + NAD => Trans-2,3-Dihydroxycinnamate + NADH (PMID 22102590)